Biosynthesis of erythromycin A, erythromycin B, erythromycin C, erythromycin D in Saccharopolyspora erythraea NRRL 2338

Organism: Saccharopolyspora erythraea NRRL 2338 (NCBI taxon 405948)
Biosynthetic class: PKS, Type I; saccharide, hybrid/tailoring (glycosyltransferase eryCIII (evidence: Activity assay); glycosyltransferase eryBV (evidence: Activity assay); sugar subcluster eryCII, eryCIV, eryCV, eryCVI; sugar subcluster eryBII, eryBIV, eryBVI, eryBVII)
Locus: AM420293.1, positions 778214-832825. Evidence linking the locus to the compound: Knock-out studies; Enzymatic assays; Heterologous expression; Gene expression correlated with compound production
Annotation: completeness complete, quality questionable.

Compounds
- erythromycin A: C37H67NO13, 733.4612 Da; SMILES CC[C@@H]1[C@@]([C@@H]([C@H](C(=O)[C@@H](C[C@@]([C@@H]([C@H]([C@@H]([C@H](C(=O)O1)C)O[C@H]2C[C@@]([C@H]([C@@H](O2)C)O)(C)OC)C)O[C@H]3[C@@H]([C@H](C[C@H](O3)C)N(C)C)O)(C)O)C)C)O)(C)O; bioactivity: antibacterial, inhibitor; structure evidence: NMR; Mass spectrometry; X-ray crystallography; Chemical derivatisation; Total synthesis; database ids pubchem:12560, chebi:42355, chembl:CHEMBL532, chemspider:12041
- erythromycin B: C37H67NO12, 717.4663 Da; SMILES CC[C@H]1OC(=O)[C@H](C)[C@@H](O[C@H]2C[C@@](C)(OC)[C@@H](O)[C@H](C)O2)[C@H](C)[C@@H](O[C@@H]2O[C@H](C)C[C@@H]([C@H]2O)N(C)C)[C@](C)(O)C[C@@H](C)C(=O)[C@H](C)[C@@H](O)[C@H]1C; bioactivity: antibacterial, inhibitor; structure evidence: NMR; Mass spectrometry; Chemical derivatisation; Total synthesis; database ids npatlas:NPA015585, pubchem:10702, chebi:28196, chembl:CHEMBL3220708, chemspider:16736538
- erythromycin C: C36H65NO13, 719.4456 Da; SMILES CC[C@H]1OC(=O)[C@H](C)[C@@H](O[C@H]2C[C@@](C)(O)[C@@H](O)[C@H](C)O2)[C@H](C)[C@@H](O[C@@H]2O[C@H](C)C[C@@H]([C@H]2O)N(C)C)[C@](C)(O)C[C@@H](C)C(=O)[C@H](C)[C@@H](O)[C@]1(C)O; bioactivity: antibacterial, inhibitor; structure evidence: NMR; Mass spectrometry; database ids npatlas:NPA09987, pubchem:441095, chebi:64273, chemspider:75735
- erythromycin D: C36H65NO12, 703.4507 Da; SMILES CC[C@@H]1[C@@H]([C@@H]([C@H](C(=O)[C@@H](C[C@@]([C@@H]([C@H]([C@@H]([C@H](C(=O)O1)C)O[C@H]2C[C@@]([C@H]([C@@H](O2)C)O)(C)O)C)O[C@H]3[C@@H]([C@H](C[C@H](O3)C)N(C)C)O)(C)O)C)C)O)C; bioactivity: antibacterial, inhibitor; structure evidence: NMR; Mass spectrometry; database ids pubchem:24755489, chebi:28331, chemspider:21864912

Genes, in cluster order
- SACE_0712 (CAM00053.1; 126 aa, + strand): putative erythromycin esterase
- eryK (SACE_0713, CAM00054.1; 397 aa, + strand): cytochrome P450 Erythromycin B/D C-12 hydroxylase. role: tailoring (shown by knock-out; activity assay); domains p450; EC 1.14.-.-
- eryBVII (SACE_0714, CAM00055.1; 200 aa, - strand): dTDP-4-deoxyglucose 3,5-epimerase. role: precursor biosynthesis (shown by knock-out); domains dTDP_sugar_isom; EC 5.1.3.13
- eryCV (SACE_0715, CAM00056.1; 489 aa, - strand): EryCV NDP-4,6-dideoxyhexose 3,4-enoyl reductase. role: precursor biosynthesis (shown by knock-out)
- eryCIV (SACE_0716, CAM00057.1; 401 aa, - strand): eryCIV NDP-6-deoxyhexose 3,4-dehydratase. role: precursor biosynthesis (shown by knock-out); domain order Aminotran_1_2
- eryBVI (SACE_0717, CAM00058.1; 487 aa, - strand): NDP-4-keto-6-deoxy-glucose 2,3-dehydratase. role: precursor biosynthesis (shown by knock-out)
- eryCVI (SACE_0718, CAM00059.1; 237 aa, - strand): TDP-desosamine-N-dimethyltransferase. role: precursor biosynthesis (shown by knock-out)
- eryBV (SACE_0719, CAM00060.1; 415 aa, - strand): 6-DEB TDP-mycarosyl glycosyltransferase. role: tailoring (shown by knock-out); domains MGT
- eryBIV (SACE_0720, CAM00061.1; 322 aa, - strand): dTDP-4-keto-6-deoxy-L-hexose 4-reductase. role: precursor biosynthesis (shown by knock-out); domain order NAD_binding_4
- eryAI (SACE_0721, CAM00062.1; 3545 aa, + strand): EryAI Erythromycin polyketide synthase modules 1 and 2. role: scaffold biosynthesis (shown by knock-out); domain order PKS_AT - PKS_PP - PKS_KS(Modular-KS) - PKS_AT - PKS_KR - PKS_PP - PKS_KS(Modular-KS) - PKS_AT - PKS_KR - PKS_PP
- SACE_0722 (CAM00063.1; 403 aa, - strand): transposase. predicted role: other
- eryAII (SACE_0723, CAM00064.1; 3567 aa, + strand): EryAII Erythromycin polyketide synthase modules 3 and 4. role: scaffold biosynthesis (shown by knock-out); domain order PKS_Docking_Nterm - PKS_KS(Modular-KS) - PKS_AT - PKS_KR - ACP - PKS_KS(Modular-KS) - PKS_AT - PKS_DH - PKS_ER - PKS_KR - ACP - PKS_Docking_Cterm
- eryAIII (SACE_0724, CAM00065.1; 3171 aa, + strand): EryAIII Erythromycin polyketide synthase modules 5 and 6. role: scaffold biosynthesis (shown by knock-out); domain order PKS_Docking_Nterm - PKS_KS(Modular-KS) - PKS_AT - PKS_KR - PKS_PP - PKS_KS(Modular-KS) - PKS_AT - PKS_KR - PKS_PP - Thioesterase
- eryCII (SACE_0725, CAM00066.1; 361 aa, + strand): TDP-4-keto-6-deoxy-glucose 3,4-isomerase. role: precursor biosynthesis (shown by knock-out); domains p450
- eryCIII (SACE_0726, CAM00067.1; 421 aa, + strand): glycosyl transferase, NDP-D-desosamine : 3-L-mycarosyl erythronolide B. role: tailoring (shown by knock-out); domains MGT
- eryBII (SACE_0727, CAM00068.1; 333 aa, + strand): TDP-4-keto-6-deoxyhexose 2,3-reductase. role: precursor biosynthesis (shown by knock-out); EC 1.1.1.91
- eryG (SACE_0728, CAM00069.1; 306 aa, + strand): erythromycin C methlytransferase. role: tailoring (shown by knock-out); domain order oMT
- SACE_0729 (CAM00070.1; 247 aa, - strand): thioesterase, erythromycin biosynthesis. role: activation / processing (shown by other in vivo study); domain order Thioesterase; EC 3.1.2.14
- eryF (SACE_0730, CAM00071.1; 404 aa, - strand): 6-deoxyerythronolide B hydroxylase (6-DEB hydroxylase). role: tailoring (shown by knock-out); domains p450; EC 1.14.-.-
- eryBIII (SACE_0731, CAM00072.1; 410 aa, - strand): eryBIII NDP-4-keto-2,6-dideoxyhexose 3-C-methyltransferase. role: precursor biosynthesis (shown by other in vivo study)
- eryBI (SACE_0732, CAM00073.1; 808 aa, + strand): beta-D-glucosidase. EC 3.2.1.21
- ermE (SACE_0733, CAM00074.1; 381 aa, - strand): N-6-aminoadenine-N-methyltransferase, erythromycinresistance. role: resistance/immunity (shown by other in vivo study)
- eryCI (SACE_0734, CAM00075.1; 366 aa, + strand): Erythromycin biosynthesis transaminase EryCI. role: precursor biosynthesis (shown by knock-out); domains DegT_DnrJ_EryC1

Assembly line
Module 0 on eryAI (PKS modular starter): acyltransferase - ACP
Module 1 on eryAI (PKS modular): ketosynthase - acyltransferase - ketoreductase (stereochemistry B) - ACP
Module 2 on eryAI (PKS modular): ketosynthase - acyltransferase - ketoreductase (stereochemistry A) - ACP
Module 3 on eryAII (PKS modular): ketosynthase - acyltransferase - ketoreductase - ACP
Module 4 on eryAII (PKS modular): ketosynthase - acyltransferase - dehydratase - enoylreductase - ketoreductase - ACP
Module 5 on eryAIII (PKS modular): ketosynthase - acyltransferase - ketoreductase (stereochemistry A) - ACP
Module 6 on eryAIII (PKS modular): ketosynthase - acyltransferase - ketoreductase (stereochemistry A) - thioesterase - ACP

References: PMID 11336289, PMID 24704088, PMID 23902230, PMID 21175699, PMID 18836015, PMID 18223111, PMID 17369815, PMID 16491356, PMID 15575696, PMID 15303858, PMID 12904561, PMID 12435693, PMID 10559177, PMID 9613575, PMID 9563840, PMID 9493390, PMID 9393448, PMID 9353926, PMID 7737500, PMID 7749919, PMID 8300527, PMID 8448148, PMID 8449313, PMID 8416893, PMID 1618327, PMID 1840640, PMID 2234082, PMID 2185216, PMID 2681144, PMID 2575703, PMID 2469627